# beta-galactooligosaccharide degradation locus of Bifidobacterium animalis subsp. lactis (PUL0272)

Experimentally studied polysaccharide utilization locus (dbCAN-PUL).
Substrate: beta-galactooligosaccharide
Direction: degradation
Organism: Bifidobacterium animalis subsp. lactis
Genome: CP001515.1, 565133-571261
Loci: balac_0475-balac_0477
Evidence: RT-qPCR
PMID: 23663691
CAZyme families: GH2
Paper: Transcriptional analysis of oligosaccharide utilization by Bifidobacterium lactis Bl-04. 23663691, BMC Genomics. 2013 May 10;14:312. doi: 10.1186/1471-2164-14-312.

BACKGROUND: Probiotic bifidobacteria in combination with prebiotic carbohydrates have documented positive effects on human health regarding gastrointestinal disorders and improved immunity, however the selective routes of uptake remain unknown for most candidate prebiotics. The differential transcriptomes of Bifidobacterium animalis subsp. lactis Bl-04, induced by 11 potential prebiotic oligosaccharides were analyzed to identify the genetic loci involved in the uptake and catabolism of alpha- and beta-linked hexoses, and beta-xylosides. RESULTS: The overall transcriptome was modulated dependent on the type of glycoside (galactosides, glucosides or xylosides) utilized. Carbohydrate transporters of the major facilitator superfamily (induced by gentiobiose and beta-galacto-oligosaccharides (GOS)) and ATP-binding cassette (ABC) transporters (upregulated by cellobiose, GOS, isomaltose, maltotriose, melibiose, panose, raffinose, stachyose, xylobiose and beta-xylo-oligosaccharides) were differentially upregulated, together with glycoside hydrolases from families 1, 2, 13, 36, 42, 43 and 77. Sequence analysis of the identified solute-binding proteins that determine the specificity of ABC transporters revealed similarities in the breadth and selectivity of prebiotic utilization by bifidobacteria. CONCLUSION: This study identified the differential gene expression for utilization of potential prebiotics highlighting the extensive capabilities of Bifidobacterium lactis Bl-04 to utilize oligosaccharides. Results provide insights into the ability of this probiotic microbe to utilize indigestible carbohydrates in the human gastrointestinal tract.

Genes in order:

Balac_0475 (lacS), 1-1518 (-): transporter, TC 2.A.2.2.3
Balac_0476 (lacZ), 1828-5031 (+): CAZyme, GH2
Balac_0477, 5134-6129 (-): transcription factor, LacI,DBD-SUPERFAMILY + 0044558